NOB1: pathway-derived functional interactions
Reactome functional interaction network. Organism: Homo sapiens.

- NOB1 acts on [catalysis, same complex, shared input] BYSL, FAU, LTV1, PNO1, RIOK1, RIOK2, RPP14, RPP21, RPP25, RPP30, RPP38, RPP40, RPS10, RPS11, RPS12, RPS13, RPS14, RPS15, RPS15A, RPS16, RPS17, RPS18, RPS19, RPS2, RPS20, RPS21, RPS23, RPS24, RPS25, RPS26, RPS27, RPS27A, RPS28, RPS29, RPS3, RPS3A, RPS4X, RPS4Y1, RPS5, RPS6, RPS7, RPS8, RPS9, RPSA, TSR1.
- NOB1 acts on [catalysis, shared input] RIOK3.
- NOB1 acts on and is acted on by [activation, catalysis, same complex, shared input] CSNK1D, CSNK1E.
- NOB1 is acted on by [activation] BUD23.